# C1b-C2b:*-*:C1b+C2b-C1b+C2b; C2b-C1b:*-*:C2b+C2b-C2b+C2b
KEGG reaction class RC00968 (atom-type changes at the reaction centre, the different atoms and the matched atoms)

[Substrate-product pairs]
  Linoleate / Rumenic acid

[Reactions]
  Linoleate <=> Rumenic acid (R03627)

[Pathways]
  Linoleic acid metabolism (rn00591)
